Relations of Homo sapiens PLSCR4 in Comparative Toxicogenomics Database, through Pathway Commons
This database curates links between chemicals and genes. Its gene-to-gene pairs are inferred by rule, often only because both genes are linked to the same chemical, so the cited papers may not show a direct effect.

PLSCR4 has its expression controlled by INS [PMID 28628672]; NOG [PMID 27188386]; PPARG [PMID 16197558].
PLSCR4 has its state changed by AQP7 [PMID 11972053, 32406909]; AQP9 [PMID 11972053, 19341753, 32406909]; AS3MT [PMID 28537708, 32406909]; CTSL [PMID 23968587, 32406909]; GSTO1 [PMID 16930657, 32406909]; PNP [PMID 12928150, 19248796, 32406909]; SLCO1B1 [PMID 16479312, 32406909].
PLSCR4 is affected by 17beta-estradiol [PMID 20660070]; 2,3,7,8-tetrachlorodibenzodioxine [PMID 20106945, 21632981, 33387578]; 3-isobutyl-1-methyl-7H-xanthine [PMID 28628672]; 4,4'-sulfonyldiphenol [PMID 31601247]; 8'-apo-beta,psi-caroten-8'-al [PMID 17034753]; Copper [PMID 20971185, 24690739]; Dasatinib [PMID 20579391]; N(alpha)-methyl-L-tryptophan [PMID 31054353]; S-(1,2-dichlorovinyl)-L-cysteine [PMID 35811015]; aflatoxin B1 [PMID 27153756]; arsenite(3-) [PMID 32406909]; benzo[a]pyrene [PMID 27901495]; benzo[a]pyrene diol epoxide I [PMID 20382639]; beta-carotene [PMID 17034753]; bisphenol A [PMID 28628672, 31601247]; cadmium atom [PMID 35301059]; ciglitazone [PMID 16197558]; cobalt dichloride [PMID 19320972]; copper(II) sulfate [PMID 19549813]; cyclosporin A [PMID 20106945, 21632981, 25562108]; dexamethasone [PMID 28628672]; disulfiram [PMID 24690739]; dorsomorphin [PMID 27188386]; indometacin [PMID 28628672]; ketoconazole [PMID 36621641].
PLSCR4 is affected by lead(0) [PMID 28903495]; leflunomide [PMID 28988120]; methotrexate [PMID 24657277]; methylarsonous acid [PMID 23487506]; nickel sulfate [PMID 22714537]; paracetamol [PMID 21420995, 33387578]; phenobarbital [PMID 19159669]; progesterone [PMID 20660070]; quercetin [PMID 21632981]; silicon dioxide [PMID 25895662]; sodium arsenite [PMID 22714537, 34032870, 37682722]; sunitinib [PMID 31533062]; tert-butyl hydroperoxide [PMID 15336504]; titanium dioxide [PMID 34973136]; trichostatin A [PMID 24935251]; valproic acid [PMID 23179753, 24935251, 26272509, 27188386, 29154799].
PLSCR4 is in a complex with G3BP1.